Relations of Homo sapiens MFSD4A-AS1 in Comparative Toxicogenomics Database, through Pathway Commons

MFSD4A-AS1 is affected by 17beta-hydroxy-5alpha-androstan-3-one [PMID 29581250]; aflatoxin B1 [PMID 30157460]; triclosan [PMID 30510588].